Nucleotide excision repair

Organism: Plasmodium falciparum 3D7
Source: Malaria Parasite Metabolic Pathways (MPMP)

Category: Genetic Information Processing > Replication

Proteins in the map:
- CDK7 (EC 2.7.11.22): PF3D7_1014400 (MO15-related protein kinase)
- DNA ligase 1 (EC 6.5.1.1): PF3D7_1304100 (DNA ligase I)
- DNA polymerase d/g (EC 2.7.7.7): PF3D7_0308000 (DNA polymerase delta small subunit, putative); PF3D7_0630300 (DNA polymerase epsilon catalytic subunit A, putative); PF3D7_1017000 (DNA polymerase delta catalytic subunit)
- DNA repair endonuclease XPF, putative (EC 3.1.21.1): PF3D7_1368800
- Endonuclease XPF-ERCC1 (EC 3.1.21.1): PF3D7_0203300 (ERCC1 nucleotide excision repair protein, putative)
- HR23B: PF3D7_1011700 (DNA repair protein RAD23, putative)
- MNAT1: PF3D7_0512300 (CDK-activating kinase assembly factor mat1)
- Proliferating cell nuclear antigen 1: PF3D7_1361900 (proliferating cell nuclear antigen 1)
- RBX1 (EC 6.3.2.19): PF3D7_0319100 (E3 ubiquitin-protein ligase RBX1, putative)
- Replication factor: PF3D7_0218000 (replication factor C subunit 2, putative); PF3D7_0219600 (replication factor c subunit 1); PF3D7_1111100 (replication factor C subunit 5, putative); PF3D7_1241700 (replication factor C subunit 4, putative); PF3D7_1463200 (replication factor C subunit 3, putative)
- RPA: PF3D7_0409600 (replication protein A1, large subunit); PF3D7_0904800 (replication protein A1, small fragment)
- TFIIH2: PF3D7_1314900 (general transcription factor IIH subunit 2)
- TFIIH3: PF3D7_1353500 (RNA polymerase II transcription factor B subunit 4, putative)
- TFIIH4: PF3D7_1244200 (RNA polymerase II transcription factor B subunit 2, putative)
- TTDA: PF3D7_1441900 (RNA polymerase II transcription factor B subunit 5, putative)
- XPA: PF3D7_0706400 (60S ribosomal protein L37); PF3D7_1201500 (XPA binding protein 1, putative); PF3D7_1235900 (pre-mRNA-splicing factor SYF1, putative); PF3D7_1349800 (GPN-loop GTPase, putative)
- XPB (EC 3.6.4.12): PF3D7_1037600 (TFIIH basal transcription factor complex helicase XBP subunit, putative)
- XPC (EC 4.2.99.18): PF3D7_0305600 (AP endonuclease (DNA-[apurinic or apyrimidinic site] lyase), putative)
- XPD (EC 3.6.4.12): PF3D7_0934100 (TFIIH basal transcription factor complex helicase XPD subunit)
- XPG (EC 4.2.99.18): PF3D7_1008200 (flap endonuclease, putative)
